# Silodrate (USAN)
KEGG drug D06436

Properties
* Formula: Al2Mg2O11Si3. xH2O

Efficacy
* Antacid

Class
* Gastrointestinal agent
* DG01975  Agents for peptic ulcer
* DG01954  Antacid

Classification
* Drug groups > Gastrointestinal agent > DG01975  Agents for peptic ulcer > DG01954  Antacid

Cross-references
* CAS: 12408-47-8
* PubChem: 47208092
